Organism: Mus musculus (Mouse)

Sub-pathway: acetoacetyl-CoA from succinyl-CoA
Step 1 of 1: Succinyl-CoA:3-ketoacid coenzyme A transferase 1, mitochondrial, gene Oxct1, UniProt Q9D0K2, EC 2.8.3.5
  a 3-oxo acid + succinyl-CoA => a 3-oxoacyl-CoA + succinate [RHEA:24564]
  acetoacetate + succinyl-CoA => acetoacetyl-CoA + succinate [RHEA:25480]
  Location: Mitochondrion
  Evidence for the pathway: by similarity
Step 1 of 1: Succinyl-CoA:3-ketoacid coenzyme A transferase 2A, mitochondrial, gene Oxct2a, UniProt Q9JJN4, EC 2.8.3.5
  a 3-oxo acid + succinyl-CoA = a 3-oxoacyl-CoA + succinate [RHEA:24564]
  Location: Mitochondrion
  Function: Key enzyme for ketone body catabolism. Transfers the CoA moiety from succinate to acetoacetate. Formation of the enzyme-CoA intermediate proceeds via an unstable anhydride species formed between the carboxylate groups of the enzyme and substrate (By similarity). Probably play and important roles in the energy metabolism of spermatozoa.
Step 1 of 1: Succinyl-CoA:3-ketoacid coenzyme A transferase 2B, mitochondrial, gene Oxct2b, UniProt Q9ESL0, EC 2.8.3.5
  a 3-oxo acid + succinyl-CoA = a 3-oxoacyl-CoA + succinate [RHEA:24564]
  Location: Mitochondrion
  Function: Key enzyme for ketone body catabolism. Transfers the CoA moiety from succinate to acetoacetate. Formation of the enzyme-CoA intermediate proceeds via an unstable anhydride species formed between the carboxylate groups of the enzyme and substrate (By similarity). Probably play and important roles in the energy metabolism of spermatozoa.

Pathway: succinyl-CoA degradation (ketone metabolism) in Mus musculus (Mouse).
